Combination of high glucose and LPS induces autophagy in bovine kidney epithelial cells via the Notch3/mTOR signaling pathway
The combination of high glucose and LPS induces autophagy in bovine kidney epithelial cells via the Notch3/mTOR signaling pathway. Yaocheng Cui, et al. BMC Vet Res. 2022;18:307. PMC9367163, F7

Schematic diagram for the proposed autophagy signaling pathways in MDBK cells regulated by the combination effect of HG and LPS. In HG and LPS-stimulated MDBK cells, the Notch3-mediated mTOR signaling pathway is activated, resulting in the activation of autophagy-related proteins and genes. Abbreviations HG: High glucose; LPS: Lipopolysaccharide; MDBK: Madin-darby bovine kidney; mTOR: Mammalian target of rapamycin; DMEM: Dulbecco’s Modified Eagle Medium; CCK-8: Cell counting kit-8; qRT-PCR: Quantitative real-time PCR; TEM: Transmission electron microscopy

Candidate Homo sapiens genes, from OCR of the figure and alias matching: ATG13, NOTCH3, MTOR, ATG3, ATG7
